Ganglioside GD1a(t18:0)
=======================

SwissLipids class SLM:000758390.
Synonyms: N-acetyl-alpha-neuraminosyl-(2->3)-beta-D-galactosyl-(1->3)-N-acetyl-beta-D-galactosaminyl-(1->4)-[N-acetyl-alpha-neuraminosyl-(2->3)]-beta-D-galactosyl-(1->4)-beta-D-glucosyl-(1<->1')-ceramide(t18:0)(2-)
Parent class: Ganglioside GD1a
Formula: C67H113N4O40R
SMILES: [C@@]1(O[C@H]2[C@H]([C@H](O[C@H]([C@@H]2O)O[C@@H]3[C@H](O[C@@H](OC[C@@H]([C@@H]([C@@H](CCCCCCCCCCCCCC)O)O)NC(=O)*)[C@@H]([C@H]3O)O)CO)CO)O[C@H]4[C@@H]([C@H]([C@@H](O)[C@H](O4)CO)O[C@@H]5O[C@@H]([C@@H]([C@@H]([C@H]5O)O[C@]6(O[C@]([C@@H]([C@H](C6)O)NC(C)=O)([C@@H]([C@@H](CO)O)O)[H])C([O-])=O)O)CO)NC(C)=O)(O[C@]([C@H](NC(=O)C)[C@H](C1)O)([C@@H]([C@H](O)CO)O)[H])C([O-])=O
ChEBI: CHEBI:141637
Lipid structures in the class: 85